AIMP2
Organism: Homo sapiens
Identifier: Q13155
Protein name: Aminoacyl tRNA synthase complex-interacting multifunctional protein 2

Regulation collected from pathway and interaction resources:
PRKN (E3 ubiquitin-protein ligase parkin) inhibits (majority of sources) or activates AIMP2 [HINT, HPRD, Lit-BM-17, SPIKE, Wang; PMID 12783850, 16135753, 16049031, 16714300, 27197155]
MAPK14 (Mitogen-activated protein kinase 14) acts on AIMP2 [PhosphoSite; PMID 27197155]
MYC (Myc proto-oncogene protein) activates AIMP2 [SPIKE; PMID 17093053]
Signalling regulators without a cited paper, each activates AIMP2: TGFB1 [Wang]
MYC (Myc proto-oncogene protein) induces transcription of AIMP2 [ENCODE-proximal, JASPAR, RegNetwork, TFactS, TRED, DoRothEA confidence A; PMID 11085504]
Phosphorylation at Ser156 by MAPK14 [PhosphoSite]
Binding partners, no direction known: AIMP1 [HINT, HPRD, HuRI, IntAct; PMID 33961781, 12729910, 12819782, 9878398, 25416956]; AIMP2 [BioGRID, HINT, HPRD; PMID 33177178, 12819782, 600859]; BCAS2 [HuRI, IntAct; PMID 25416956, 31515488, 32296183]; BRME1 [HPRD, InnateDB, IntAct; PMID 16189514, 19060904, 21516116, 25416956]; CEP170P1 [HINT, IntAct, SPIKE; PMID 26496610, 16189514, 25416956]; DARS1 [HINT, HPRD, HuRI, IntAct, SPIKE; PMID 31576228, 9878398, 16189514, 21900206, 25416956, 32296183]; EPRS1 [HINT, HPRD; PMID 18695251, 26472928, 31473157, 31576228, 9878398]; EPS8 [HPRD, SPIKE; PMID 16189514]; FHL3 [HPRD, HuRI, IntAct, SPIKE; PMID 16189514, 21516116, 25416956, 27107012, 32296183, 32814053]; FUBP1 [HINT, HPRD, IntAct, Lit-BM-17; PMID 12819782, 21285945, 21988832]; KARS1 [DIP, HINT, HPRD, HuRI, IntAct, Lit-BM-17, SPIKE; PMID 21536907, 24212136, 12819782, 15479637, 19584093, 22751010, 23159739, 26074468, 29997244, 30733335, 33961781, 9878398, 16189514, 21900206, 21988832, 25416956, 32296183, 32814053]; LMO3 [HPRD, SPIKE; PMID 16189514]; LNX1 [HPRD, HuRI, IntAct, SPIKE; PMID 16189514, 25416956, 29892012, 32296183]; MIS18A [HuRI, IntAct; PMID 25416956, 32296183]; QARS1 [HINT, IntAct; PMID 21285945, 33961781, 9878398]; TFIP11 [HuRI, IntAct; PMID 25416956, 32296183]; TP53 [DIP, Lit-BM-17; PMID 18695251]; ZGPAT [HINT, HuRI, IntAct; PMID 26871637, 25416956, 32296183]

Intercellular roles and location: intracellular
NetPath pathways: Tumor necrosis factor (TNF) alpha